# D-xylulose 5-phosphate(2-)
Type: small molecule
Organism: Homo sapiens
Identifier: CHEBI:57737

Targets:
- D-xylulose 5-phosphate(2-) (small molecule) up-regulates the quantity of D-glyceraldehyde 3-phosphate(2-) (small molecule) as its precursor. PMID 24929114
- D-xylulose 5-phosphate(2-) (small molecule) up-regulates the quantity of sedoheptulose 7-phosphate (small molecule) as its precursor. PMID 24929114